Organism: Homo sapiens
Source: Vesiclepedia, tissue

Members (25):
1. ACTG1, ANXA2, ANXA6, CD9, CFL1, CLTC, EEF1A1, EZR, FLOT1, GAPDH, HSP90AA1, HSP90AB1, HSPA1A, HSPA1B, INS, LAMP1, MSN, PFN1, PKM, RAB11A, RAB1A, TUBA1B, TUBB4B, YWHAE, YWHAZ

Category: Islets